# 1,7-Dimethylxanthine
KEGG compound C13747
Also called: Paraxanthine

[Properties]
  Formula: C7H8N4O2
  Exact mass: 180.0647
  Mol weight: 180.16

[Reactions]
  S-Adenosyl-L-methionine + 1,7-Dimethylxanthine <=> S-Adenosyl-L-homocysteine + Caffeine (R07921, EC 2.1.1.160)
  S-Adenosyl-L-methionine + 7-Methylxanthine <=> S-Adenosyl-L-homocysteine + 1,7-Dimethylxanthine (R07922)
  Caffeine + NADPH + Oxygen + H+ <=> 1,7-Dimethylxanthine + NADP+ + Formaldehyde + H2O (R07939, EC 1.14.13.179, 1.14.14.1)
  1,7-Dimethylxanthine <=> 5-Acetylamino-6-formylamino-3-methyluracil (R07940, EC 2.3.1.5)
  1,7-Dimethylxanthine <=> 1-Methylxanthine (R07943, EC 1.14.14.1)
  1,7-Dimethylxanthine <=> 1,7-Dimethyluric acid (R07945, EC 1.14.14.1, 1.14.14.-)
  Caffeine + NADH + H+ + Oxygen <=> 1,7-Dimethylxanthine + NAD+ + Formaldehyde + H2O (R07954, EC 1.14.13.179)
  1,7-Dimethylxanthine + NADH + H+ + Oxygen <=> 7-Methylxanthine + NAD+ + Formaldehyde + H2O (R07957, EC 1.14.13.178)
  1,7-Dimethylxanthine + NADPH + H+ + Oxygen <=> 7-Methylxanthine + NADP+ + Formaldehyde + H2O (R07958, EC 1.14.13.178)
  1,7-Dimethylxanthine + NADH + H+ + Oxygen <=> 1-Methylxanthine + NAD+ + Formaldehyde + H2O (R07959, EC 1.13.12.-)
  1,7-Dimethylxanthine + NADPH + H+ + Oxygen <=> 1-Methylxanthine + NADP+ + Formaldehyde + H2O (R07960, EC 1.13.12.-)
  1,7-Dimethylxanthine + Oxygen + H2O <=> 1,7-Dimethyluric acid + Hydrogen peroxide (R07977, EC 1.17.3.2)

[Pathways]
  Caffeine metabolism (map00232)
  Biosynthesis of plant secondary metabolites (map01060)
  Metabolic pathways (map01100)
  Biosynthesis of secondary metabolites (map01110)
  Microbial metabolism in diverse environments (map01120)

[Modules]
  Caffeine degradation, caffeine => xanthine (M00915)

[Classification]
  Phytochemical compounds > Alkaloids > Others > Purine alkaloids

[Cross-references]
  CAS: 611-59-6
  PubChem: 586336
  KNApSAcK: C00039930
  NIKKAJI: J2.991B
